Organism: Homo sapiens
EC: 1.14.11.4
Location: Peripheral membrane protein; Lumenal side; Rough endoplasmic reticulum membrane
General function: Involved in oxidoreductase activity
Specific function: Forms hydroxylysine residues in -Xaa-Lys-Gly- sequences in collagens. These hydroxylysines serve as sites of attachment for carbohydrate units and are essential for the stability of the intermolecular collagen cross-links.
Domains: 2OG-FeII_Oxy (PF03171)

Reactions:
L-lysine-[procollagen] + Oxoglutaric acid + Oxygen = (2S,5R)-5-hydroxy-L-lysine-[procollagen] + Succinic acid + CO(2) (experimental data)
Protein lysine + Oxoglutaric acid + Oxygen = Procollagen 5-hydroxy-L-lysine + Succinic acid + Carbon dioxide + Water (experimental data; R03376)

Pathways:
Lysine degradation (map00310)

Associated metabolites:
Fe2+; Ascorbic acid (PMID 6325436, 17139284, 17016423); Oxoglutaric acid; Succinic acid; 5-Hydroxylysine; Oxygen; Carbon dioxide; Water; L-Lysine

Gene Ontology:
Biological process: response to hypoxia; cellular protein modification process; cellular response to hormone stimulus; extracellular matrix organization
Cellular component: endoplasmic reticulum membrane; rough endoplasmic reticulum membrane
Component: intracellular membrane-bounded organelle; membrane-bounded organelle; organelle; endoplasmic reticulum
Function: procollagen-lysine 5-dioxygenase activity; peptidyl-lysine 5-dioxygenase activity; ion binding; cation binding; metal ion binding; binding; catalytic activity; transition metal ion binding; vitamin binding; oxidoreductase activity; l-ascorbic acid binding; oxidoreductase activity, acting on paired donors, with incorporation or reduction of molecular oxygen, 2-oxoglutarate as one donor, and incorporation of one atom each of oxygen into both donors; oxidoreductase activity, acting on paired donors, with incorporation or reduction of molecular oxygen; iron ion binding
Molecular function: oxidoreductase activity, acting on single donors with incorporation of molecular oxygen, incorporation of two atoms of oxygen; procollagen-lysine 5-dioxygenase activity; L-ascorbic acid binding; iron ion binding
Process: metabolic process; oxidation reduction

References:
PMID 19159218, PMID 15489334, PMID 18088087, PMID 9054364, PMID 10372558, PMID 12881513, PMID 15523624

Protein: Procollagen-lysine,2-oxoglutarate 5-dioxygenase 2 (gene PLOD2, UniProt O00469, HMDBP00461, locus 3q24); also called LH2, Lysyl hydroxylase 2